Isopentenyl diphosphate biosynthesis via DXP pathway in Francisella tularensis subsp. tularensis (strain FSC 198)

Class: Isoprenoid biosynthesis

Sub-pathway: isopentenyl diphosphate from 1-deoxy-D-xylulose 5-phosphate
Step 1 of 6: 1-deoxy-D-xylulose 5-phosphate reductoisomerase, gene dxr (FTF1574c), UniProt Q14G49, EC 1.1.1.267
  1-deoxy-D-xylulose 5-phosphate + NADPH + H(+) => 2-C-methyl-D-erythritol 4-phosphate + NADP(+) [RHEA:13717]
  Cofactors: Mg(2+), Mn(2+)
  Evidence for the pathway: by sequence model
Step 3 of 6: 4-diphosphocytidyl-2-C-methyl-D-erythritol kinase, gene ispE (FTF0271), UniProt Q14JH1, EC 2.7.1.148
  4-CDP-2-C-methyl-D-erythritol + ATP = 4-CDP-2-C-methyl-D-erythritol 2-phosphate + ADP + H(+) [RHEA:18437]
  Evidence for the pathway: by sequence model
Step 4 of 6: 2-C-methyl-D-erythritol 2,4-cyclodiphosphate synthase, gene ispF (FTF1128), UniProt Q14H93, EC 4.6.1.12
  4-CDP-2-C-methyl-D-erythritol 2-phosphate = 2-C-methyl-D-erythritol 2,4-cyclic diphosphate + CMP [RHEA:23864]
  Cofactors: a divalent metal cation
  Function: Involved in the biosynthesis of isopentenyl diphosphate (IPP) and dimethylallyl diphosphate (DMAPP), two major building blocks of isoprenoid compounds. Catalyzes the conversion of 4-diphosphocytidyl-2-C-methyl-D-erythritol 2-phosphate (CDP-ME2P) to 2-C-methyl-D-erythritol 2,4-cyclodiphosphate (ME-CPP) with a corresponding release of cytidine 5-monophosphate (CMP).
  Evidence for the pathway: by sequence model
Step 5 of 6: 4-hydroxy-3-methylbut-2-en-1-yl diphosphate synthase (flavodoxin), gene ispG (FTF0607), UniProt Q14IL6, EC 1.17.7.3
  (2E)-4-hydroxy-3-methylbut-2-enyl diphosphate + oxidized [flavodoxin] + H2O + 2 H(+) = 2-C-methyl-D-erythritol 2,4-cyclic diphosphate + reduced [flavodoxin] [RHEA:43604]
  Cofactors: [4Fe-4S] cluster
  Function: Converts 2C-methyl-D-erythritol 2,4-cyclodiphosphate (ME-2,4cPP) into 1-hydroxy-2-methyl-2-(E)-butenyl 4-diphosphate.
  Evidence for the pathway: by sequence model
Step 6 of 6: 4-hydroxy-3-methylbut-2-enyl diphosphate reductase, gene ispH (FTF0833), UniProt Q14I06, EC 1.17.7.4
  isopentenyl diphosphate + 2 oxidized [2Fe-2S]-[ferredoxin] + H2O = (2E)-4-hydroxy-3-methylbut-2-enyl diphosphate + 2 reduced [2Fe-2S]-[ferredoxin] + 2 H(+) [RHEA:24488]
  dimethylallyl diphosphate + 2 oxidized [2Fe-2S]-[ferredoxin] + H2O = (2E)-4-hydroxy-3-methylbut-2-enyl diphosphate + 2 reduced [2Fe-2S]-[ferredoxin] + 2 H(+) [RHEA:24825]
  Cofactors: [4Fe-4S] cluster
  Function: Catalyzes the conversion of 1-hydroxy-2-methyl-2-(E)-butenyl 4-diphosphate (HMBPP) into a mixture of isopentenyl diphosphate (IPP) and dimethylallyl diphosphate (DMAPP). Acts in the terminal step of the DOXP/MEP pathway for isoprenoid precursor biosynthesis.
  Evidence for the pathway: by sequence model
